PAN2
Organism: Homo sapiens
Identifier: Q504Q3
Protein name: PAN2-PAN3 deadenylation complex catalytic subunit PAN2

Regulation collected from pathway and interaction resources:
- ATM (Serine-protein kinase ATM) activates PAN2 [PhosphoSite, SIGNOR, Sparser, iPTMnet; PMID 33097710]
- Phosphorylation at Ser1003 by ATM [PhosphoSite, SIGNOR, Sparser; PMID 33097710]
- Binding partners, no direction known: PAN3 [BioGRID, HINT, HPRD, IntAct; PMID 24880343, 14583602, 19615732, 33961781]

Intercellular roles and location: intracellular